Reaction: D-Mannose 1-phosphate <=> NDP-D-mannose
KEGG reaction R11429

Equation:
D-Mannose 1-phosphate <=> NDP-D-mannose

Compounds:
- D-Mannose 1-phosphate (C00636, C6H13O9P)
- NDP-D-mannose (C21314, C11H21O15P2R)

Substrate-product pairs:
- D-Mannose 1-phosphate / NDP-D-mannose (RC00002)

Pathways:
- Biosynthesis of enediyne antibiotics (map01059)
- Biosynthesis of secondary metabolites (map01110)

Orthologs:
- NDP-mannose synthase (ncsC, K21210)

Comment:
- proposed pathway
- unclear reaction
